Pathway: L-tryptophan biosynthesis
Organism: Trichodesmium erythraeum (strain IMS101)

Class: Amino-acid biosynthesis

Sub-pathway: L-tryptophan from chorismate
Step 2 of 5: Anthranilate phosphoribosyltransferase, gene trpD (Tery_2308), UniProt Q112P2, EC 2.4.2.18
  N-(5-phospho-beta-D-ribosyl)anthranilate + diphosphate = 5-phospho-alpha-D-ribose 1-diphosphate + anthranilate [RHEA:11768]
  Cofactors: Mg(2+)
  Evidence for the pathway: by sequence model
Step 3 of 5: N-(5'-phosphoribosyl)anthranilate isomerase, gene trpF (Tery_3920), UniProt Q10XS2, EC 5.3.1.24
  N-(5-phospho-beta-D-ribosyl)anthranilate = 1-(2-carboxyphenylamino)-1-deoxy-D-ribulose 5-phosphate [RHEA:21540]
  Evidence for the pathway: by sequence model
Step 4 of 5: Indole-3-glycerol phosphate synthase, gene trpC (Tery_3169), UniProt Q10ZM7, EC 4.1.1.48
  1-(2-carboxyphenylamino)-1-deoxy-D-ribulose 5-phosphate + H(+) = (1S,2R)-1-C-(indol-3-yl)glycerol 3-phosphate + CO2 + H2O [RHEA:23476]
  Evidence for the pathway: by sequence model
Step 5 of 5: Tryptophan synthase alpha chain, gene trpA (Tery_4493), UniProt Q10W95, EC 4.2.1.20
  (1S,2R)-1-C-(indol-3-yl)glycerol 3-phosphate + L-serine = D-glyceraldehyde 3-phosphate + L-tryptophan + H2O [RHEA:10532]
  Evidence for the pathway: by sequence model
Step 5 of 5: Tryptophan synthase beta chain, gene trpB (Tery_0581), UniProt Q118P8, EC 4.2.1.20
  (1S,2R)-1-C-(indol-3-yl)glycerol 3-phosphate + L-serine = D-glyceraldehyde 3-phosphate + L-tryptophan + H2O [RHEA:10532]
  Cofactors: pyridoxal 5'-phosphate
  Function: The beta subunit is responsible for the synthesis of L-tryptophan from indole and L-serine.
  Evidence for the pathway: by sequence model
